One subsystem of iCHOv1_DG44, a genome-scale metabolic model of Cricetulus griseus: 3 reactions and 2 genes.
The model file names no subsystems; reactions are grouped by the subsystem or pathway that their identifiers have in BiGG, VMH, KEGG or MetaCyc, so a group may be only a fragment of its pathway.

reaction | equation | compartment | EC | gene rule | PMID
Pyridoxamine:oxygen oxidoreductase (deaminating) | H2O + O2 + Pyridoxamine <-> Hydrogen peroxide + Ammonium + Pyridoxal | cytosol | 1.4.3.5 | - | -
Pyridoxal dehydrogenase | H2O + O2 + Pyridoxal -> 4-Pyridoxate + Hydrogen peroxide | cytosol | 1.2.3.8 | LOC100765484 or LOC100765774 | -
Pyridoxine oxidase | O2 + Pyridoxine <-> Hydrogen peroxide + Pyridoxal | cytosol | 1.1.3.12, 1.4.3.5 | - | -

Genes: LOC100765484, LOC100765774

Subsystem: Vitamin B6 metabolism